Pathway figure: Pathway of tetrapyrrole synthesis in higher  plants, showing the major end products (boxed) and relevant  intermediates and enzymes
Paper: Evidence that the Plant Host Synthesizes the Heme Moiety of  Leghemoglobin in Root Nodules. Maria A. Santana, et al. Plant Physiol. 1998 Apr;116(4):1259-1269. PMC35032, F1
Candidate Homo sapiens genes, from OCR of the figure and alias matching: C5

Caption: Pathway of tetrapyrrole synthesis in higher plants, showing the major end products (boxed) and relevant intermediates and enzymes. In plants, algae, and most bacteria, the first committed precursor ALA is synthesized from glutamate in the C5 pathway in three steps. However, in rhizobial species (as well as in certain other bacteria, animals, and fungi) ALA is synthesized in a single step by ALA synthase (dotted line). Urogen, Uroporphyrinogen.
